Deposition of Energy leads to Increase, Reactive oxygen species
Key event relationship 2548, AOP-Wiki
Upstream event: Deposition of Energy
Downstream event: Increase, Reactive oxygen species

Part of:
- Deposition of energy leading to population decline via DNA oxidation and follicular atresia (AOP 299)
- Deposition of energy leading to population decline via DNA oxidation and oocyte apoptosis (AOP 311)
- Deposition of ionizing energy leading to population decline via inhibition of photosynthesis (AOP 386)
- Deposition of ionising energy leading to population decline via mitochondrial dysfunction (AOP 387)